# C1b-C1c:*-C6a:C1a+C5a-C1a+C4a; C5a-C4a:S2a-*:C1b+O5a-C1c+O4a
KEGG reaction class RC02817 (atom-type changes at the reaction centre, the different atoms and the matched atoms)

## Substrate-product pairs
  Propanoyl-CoA / 2-Methyl-3-oxopropanoate
  Propanoyl-CoA / (S)-Methylmalonate semialdehyde

## Reactions
  2-Methyl-3-oxopropanoate + CoA + NAD+ <=> Propanoyl-CoA + CO2 + NADH + H+ (R00922)
  (S)-Methylmalonate semialdehyde + CoA + NAD+ <=> Propanoyl-CoA + CO2 + NADH + H+ (R00935)

## Pathways
  Valine, leucine and isoleucine degradation (rn00280)
  Propanoate metabolism (rn00640)
  Metabolic pathways (rn01100)

## Orthologs
  malonate-semialdehyde dehydrogenase (acetylating) / methylmalonate-semialdehyde dehydrogenase [EC:1.2.1.18 1.2.1.27] (K00140)
